L-alanine biosynthesis
Source: HumanCyc, through Pathway Commons. Organism: Homo sapiens.
Genes (2): GPT, GPT2
Small molecules (4): 2-oxoglutarate(2-); L-alanine zwitterion; L-glutamate(1-); pyruvate
The pairs below are inferred automatically from reactions and complexes. Any citations are for those, not for the pair itself.

Binary relations derived from the pathway's reactions:
Each of pyruvate, L-glutamate(1-) is consumed under control of GPT2 [PMID 11863375]; GPT [PMID 1931970, 9119391, 11863375].
2-oxoglutarate(2-) is consumed under control of GPT2 [PMID 9866202, 11863375, 16489927, 19360321]; GPT [PMID 1931970, 9866202, 11863375, 16489927].
L-alanine zwitterion is consumed under control of GPT2 [PMID 11863375, 19360321]; GPT [PMID 1931970].
pyruvate is used to produce 2-oxoglutarate(2-) [PMID 454616, 1931970, 2088925, 9119391, 11863375, 15663181 and 1 more]; L-alanine zwitterion [PMID 1931970, 7883047, 8294935, 9119391, 11863375, 13069505 and 5 more].
2-oxoglutarate(2-) is used to produce pyruvate [PMID 454616, 1931970, 2088925, 9119391, 11863375, 15663181 and 1 more]; L-glutamate(1-) [PMID 429360, 454616, 754189, 1737786, 1931970, 1973834 and 49 more].
L-glutamate(1-) is used to produce 2-oxoglutarate(2-) [PMID 429360, 454616, 754189, 1737786, 1931970, 1973834 and 43 more]; L-alanine zwitterion [PMID 1931970, 9119391, 11863375, 19360321].
L-alanine zwitterion is used to produce pyruvate [PMID 1703535, 1931970, 2158891, 2363689, 3416563, 9119391 and 5 more]; L-glutamate(1-) [PMID 1931970, 9119391, 11863375, 19360321].
GPT controls production of L-glutamate(1-), pyruvate [PMID 1931970, 11863375]; 2-oxoglutarate(2-) [PMID 1931970, 9119391, 9866202, 11863375, 16489927]; L-alanine zwitterion [PMID 1931970, 9119391, 11863375].
GPT2 controls production of L-glutamate(1-), pyruvate [PMID 11863375, 19360321]; 2-oxoglutarate(2-) [PMID 9866202, 11863375, 16489927]; L-alanine zwitterion [PMID 11863375].
pyruvate reacts with L-glutamate(1-) [PMID 454616, 1931970, 2088925, 9119391, 11863375, 15663181 and 1 more].
2-oxoglutarate(2-) reacts with L-alanine zwitterion [PMID 1931970, 9119391, 11863375, 19360321].